# C1a-C2a:*-*:C1y-C2y; C1y-C2y:*-*:C1a+C5x+C8y-C2a+C5x+C8y
KEGG reaction class RC02668 (atom-type changes at the reaction centre, the different atoms and the matched atoms)

Substrate-product pairs:
- 3-Methyloxindole / 3-Methyleneoxindole

Reactions:
- 3-Methyloxindole + NADP+ <=> 3-Methyleneoxindole + NADPH + H+ (R03930)
